Pathway figure: Some pathway effects of eEF2K on apoptosis in tumor cells
Paper: Progress in the Development of Eukaryotic Elongation Factor 2 Kinase (eEF2K) Natural Product and Synthetic Small Molecule Inhibitors for Cancer Chemotherapy. Bin Zhang, et al. Int J Mol Sci. 2021 Mar;22(5):2408. PMC7957638, F2
Text mining of the figure suggests these Homo sapiens genes: TNFSF10, TNFRSF10B, TNFRSF10A, EEF2K, FADD, CASP1, CASP2, CASP8, CASP9, CASP14, CASP12, CASP3, CASP4, CASP5, CASP6, CASP7, CASP10, BCL2, AIFM1
